OptFlux repository model iIN800: Cyanoamino acid metabolism
Organism: Saccharomyces cerevisiae S288C
2 reactions and 1 gene.

1. Probable hydrolase NIT2 (NIT2_2), EC 3.5.-.-
   alpha-aminopropiononitrile_C3H6N2 -> NH3_H3N + L-alanine_C3H7NO2  (cytosol)
   Genes: NIT2 [YJL126W]

2. Probable hydrolase NIT2 (NIT2_3), EC 3.5.-.-
   gamma-amino-gamma-cyanobutanoate_C5H8N2O2 -> NH3_H3N + L-glutamate_C5H9NO4  (cytosol)
   Genes: NIT2 [YJL126W]